Automatic matches of the figure's words to Homo sapiens gene names (unchecked): ZEB2, HES6, TET2, EZH2, ATRX, SPIB, RUNX2, NFATC3, MYC, IKZF1, MTOR, TCF4, SF3B1, TP53, SRSF2, RB1, ZRSR2, ATM, IRF7, BCL11A, ETV6, NRAS, KRAS, IRF8, IRF5, CIITA, TLR9, TLR7, IRF3, TNF, BLNK, CD80, CD40, SYK, SRC, NLRP3, AIM2, AXL, TLR2, TLR4, MYD88, CD28, CTLA4, TLR3, POLI, BCL2, GLUL, ICOS, BTK, TRAF6, TRAF3, TIGIT, CD27, CD47, SIRPA

Caption: Plasmacytoid dendritic cell (pDC) development and functions. During development and activation of pDC, several networks are successively involved as specification program, differentiation program, innate and adaptive response pathways, and regulatory pathways. Specification program of pDC start in progenitors through PU.1 expression, FLT3 and TCF4 pathway leading to IRF8 activation. Differentiation into pDC depends to SPIB expression leading to IRF7, IRF8 and IRF5 activation, IFN-I (IFNα, IFNβ, IFNω) and IFN-III (IFNλ) secretion, and expression of several genes involved in pDC functions. Innate response develops from pattern recognition receptors (PPRs) such as Toll-like receptors (TLR), NOD-like receptors (NLRs), cytosolic DNA sensors (CDCs) and receptor for advanced glycation end products (RAGE) leading to IFN-I secretion, cytokines and chemokines secretion, and proteins expression involved in adaptive response. After activation and molecule of histocompatibility complex (MHC) class II antigen presentation, pDCs express several immune checkpoint molecules. Other regulatory molecules are expressed by pDC after IFN-I and cytokines production. Specific markers were reported in Blastic pDC Neoplasm (BPDCN, purple background), Mature pDC Proliferation (MPDCP, pink), and solid cancers (salmon red) including mutations (star) and overexpression (underline).
Paper: Plasmacytoid Dendritic Cells, a Novel Target in Myeloid Neoplasms. Xavier Roussel, et al. Cancers (Basel). 2022 Jul;14(14):3545. PMC9317563, F1
Pathway figure: Plasmacytoid Dendritic Cells, a Novel Target in Myeloid Neoplasms
